DEVELOPMENTAL CIGARETTE SMOKE EXPOSURE II: HEPATIC PROTEOME PROFILES IN 6 MONTH OLD ADULT OFFSPRING
DEVELOPMENTAL CIGARETTE SMOKE EXPOSURE II: HEPATIC PROTEOME PROFILES IN 6 MONTH OLD ADULT OFFSPRING. Rachel E. Neal, et al. Reprod Toxicol. ;65:414-424. PMC5096382, Figure 4

As shown below, insulin signaling is a central node that regulates an abundance of metabolic proteins found to be altered in the liver of offspring developmentally exposed to cigarette smoke. In the associated figure, solid lines indicated a direct interaction while dotted lines indicate an indirect interaction. Geometric shapes identify classes of proteins: phosphatases (triangle), kinases (inverted triangle), enzymes (vertical diamond), transcription regulators (horizontal ellipse), transporters (trapezoid), and other important molecules (circles).

Candidate Homo sapiens genes, from OCR of the figure and alias matching: GLUD1, BHMT, AHCY, ALDH2, ALB, GSTM5, SELENBP1
